Left side:
- leukotriene C4 [leukotriene C4(2−)] (inside): CHEBI:57973; formula C30H45N3O9S, charge -2; SMILES CCCCC/C=C\C/C=C\C=C\C=C\[C@@H](SC[C@H](NC(=O)CC[C@H]([NH3+])C(=O)[O-])C(=O)NCC(=O)[O-])[C@@H](O)CCCC(=O)[O-]
- ATP [ATP(4−)]: CHEBI:30616; formula C10H12N5O13P3, charge -4; SMILES Nc1ncnc2c1ncn2[C@@H]1O[C@H](COP(=O)([O-])OP(=O)([O-])OP(=O)([O-])[O-])[C@@H](O)[C@H]1O
- H2O [water]: CHEBI:15377; formula H2O, charge 0; SMILES O
Right side:
- leukotriene C4 [leukotriene C4(2−)] (outside): CHEBI:57973; formula C30H45N3O9S, charge -2; SMILES CCCCC/C=C\C/C=C\C=C\C=C\[C@@H](SC[C@H](NC(=O)CC[C@H]([NH3+])C(=O)[O-])C(=O)NCC(=O)[O-])[C@@H](O)CCCC(=O)[O-]
- ADP [ADP(3−)]: CHEBI:456216; formula C10H12N5O10P2, charge -3; SMILES Nc1ncnc2c1ncn2[C@@H]1O[C@H](COP(=O)([O-])OP(=O)([O-])[O-])[C@@H](O)[C@H]1O
- phosphate [hydrogenphosphate]: CHEBI:43474; formula HO4P, charge -2; SMILES O=P([O-])([O-])O
- H(+) [hydron]: CHEBI:15378; formula H, charge 1; SMILES [H+]
Reaction SMILES (left to right): CCCCC/C=C\C/C=C\C=C\C=C\[C@@H](SC[C@H](NC(=O)CC[C@H]([NH3+])C(=O)[O-])C(=O)NCC(=O)[O-])[C@@H](O)CCCC(=O)[O-].NC1=NC=NC2=C1N=CN2[C@@H]1O[C@H](COP(=O)([O-])OP(=O)([O-])OP(=O)([O-])[O-])[C@@H](O)[C@H]1O.[H]O[H]>>CCCCC/C=C\C/C=C\C=C\C=C\[C@@H](SC[C@H](NC(=O)CC[C@H]([NH3+])C(=O)[O-])C(=O)NCC(=O)[O-])[C@@H](O)CCCC(=O)[O-].NC1=NC=NC2=C1N=CN2[C@@H]1O[C@H](COP(=O)([O-])OP(=O)([O-])[O-])[C@@H](O)[C@H]1O.O=P([O-])([O-])O.[H+]
Status: approved, transport across a membrane, chemically balanced.

Enzymes curated in Swiss-Prot (28 proteins, 9 organisms):
- Canis lupus familiaris (Dog) (Canis familiaris): ABCC1, ATP-binding cassette sub-family C member 1 (Q6UR05; physiological direction left-to-right; experimental; PMID:12516967)
- Homo sapiens (Human): ABCC3, ATP-binding cassette sub-family C member 3 (O15438; physiological direction left-to-right; experimental; PMID:11581266, PMID:15083066); ABCC4, ATP-binding cassette sub-family C member 4 (O15439; physiological direction left-to-right; experimental; PMID:17959747); ABCC6, ATP-binding cassette sub-family C member 6 (O95255; physiological direction left-to-right; experimental; PMID:11880368, PMID:12414644); ABCC1, ATP-binding cassette sub-family C member 1 (P33527; physiological direction left-to-right; experimental; PMID:16230346, PMID:7961706, PMID:8640791, PMID:9281595); RALBP1, RalA-binding protein 1 (Q15311; physiological direction left-to-right; experimental; PMID:11437348); ABCC10, ATP-binding cassette sub-family C member 10 (Q5T3U5; physiological direction left-to-right; experimental; PMID:23087055); ABCC2, ATP-binding cassette sub-family C member 2 (Q92887; physiological direction left-to-right; experimental; PMID:10220572, PMID:11500505); ABCC11, ATP-binding cassette sub-family C member 11 (Q96J66; physiological direction left-to-right; experimental; PMID:15537867)
- Macaca fascicularis (Crab-eating macaque) (Cynomolgus monkey): ABCC1, ATP-binding cassette sub-family C member 1 (Q864R9; physiological direction left-to-right; experimental; PMID:12657726)
- Mus musculus (Mouse): Abcc3, ATP-binding cassette sub-family C member 3 (B2RX12; physiological direction left-to-right; by similarity); Abcc4, ATP-binding cassette sub-family C member 4 (E9Q236; physiological direction left-to-right; by similarity); Abcc1, ATP-binding cassette sub-family C member 1 (O35379; physiological direction left-to-right; experimental; PMID:9281595, PMID:9359705); Ralbp1, RalA-binding protein 1 (Q62172; physiological direction left-to-right; by similarity); Abcc10, ATP-binding cassette sub-family C member 10 (Q8R4P9; physiological direction left-to-right; by similarity); Abcc2, ATP-binding cassette sub-family C member 2 (Q8VI47; physiological direction left-to-right; by similarity); Abcc6, ATP-binding cassette sub-family C member 6 (Q9R1S7; physiological direction left-to-right; by similarity)
- Oryctolagus cuniculus (Rabbit): ABCC2, ATP-binding cassette sub-family C member 2 (Q28689; physiological direction left-to-right; experimental; PMID:9614209)
- Rattus norvegicus (Rat): Abcc4, ATP-binding cassette subfamily C member 4 (F1M3J4; physiological direction left-to-right; by similarity); Abcc6, ATP-binding cassette sub-family C member 6 (O88269; physiological direction left-to-right; by similarity); Abcc3, ATP-binding cassette sub-family C member 3 (O88563; physiological direction left-to-right; by similarity); Ralbp1, RalA-binding protein 1 (Q62796; physiological direction left-to-right; by similarity); Abcc2, ATP-binding cassette sub-family C member 2 (Q63120; physiological direction left-to-right; experimental; PMID:10220572, PMID:11306690, PMID:8662992); Abcc1, ATP-binding cassette sub-family C member 1 (Q8CG09; physiological direction left-to-right; by similarity)
- Bos taurus (Bovine): ABCC4, ATP-binding cassette sub-family C member 4 (A0AAA9T569; by similarity); ABCC1, ATP-binding cassette sub-family C member 1 (Q8HXQ5; physiological direction left-to-right; curator inference; PMID:29290467)
- Gallus gallus (Chicken): ABCC1, Multidrug resistance-associated protein 1 (Q5F364; physiological direction left-to-right; by similarity)
- Xenopus laevis (African clawed frog): ralbp1-a, RalA-binding protein 1-A (Q9PT60; physiological direction left-to-right; by similarity)

Literature: PMID:9359705, PMID:8640791, PMID:17959747, PMID:11306690, PMID:7961706, PMID:2172249, PMID:9281595

These participants make up RHEA:38963: leukotriene C4(in) + ATP + H2O = leukotriene C4(out) + ADP + phosphate + H(+)
Gene Ontology function: GO:0015431 ABC-type glutathione S-conjugate transporter activity
Cross-references: Reactome R-HSA-266070.3
Specific form of: an S-substituted glutathione(in) + ATP + H2O = an S-substituted glutathione(out) + ADP + phosphate + H(+) (RHEA:19121)
